FGF13
Organism: Homo sapiens
Identifier: Q92913
Protein name: Fibroblast growth factor 13

Regulation collected from pathway and interaction resources:
Signalling regulators without a cited paper, each activates FGF13: CCL2, FGFR1, PLAU, RAC1, TGFB1 [Wang]
Signalling regulators without a cited paper, each inhibits FGF13: MAPK1, MAPK3, MME, PF4, SRC, THBS1, VEGFA [Wang]
E2F4 (Transcription factor E2F4) regulates transcription of FGF13 [HTRIdb; PMID 17531812]
GLI2 (Transcription activator GLI2) induces transcription of FGF13 [ARACNe-GTEx, TFactS, DoRothEA confidence A; PMID 14691458]
Transcription factors without a cited paper, each regulates transcription of FGF13: EGR1 [PAZAR, RegNetwork, TRED, DoRothEA confidence A]
hsa-miR-193b-5p targets the mRNA of FGF13 [miRTarBase; PMID 32803505]
Binding partners, no direction known: FGF13 [HINT, HPRD; PMID 19406745, 12496262]; MAPK8IP2 [HINT, Lit-BM-17; PMID 33961781, 12244047, 25814554]; PRNP [Lit-BM-17, SPIKE; PMID 18482256]; PRNP [Lit-BM-17, SPIKE; PMID 18482256]

Intercellular roles and location: extracellular, intracellular, ligand, plasma membrane, secreted